Possible Homo sapiens genes, matched automatically to the figure's text: OLFM4, IL36G, IL24

Caption: Exosome-mediated communication between immune cells and keratinocytes contributes to the development of psoriasis. Neutrophil-derived exosomes containing olfactomedin 4 (OLFM4) increase the expression of IL-1β, IL-36G, IL-18, TNF-α and CCLs in keratinocytes by activating MAPK and NF-κB pathways. Macrophage-derived exosomes enhance the asymmetric division of basal stem cells by activating the Par3/mInsc/LGN signaling pathway. Mast cell exosomes transfer phospholipase A2 (PLA2) to CD1a-reactive T cells from psoriatic patients, inducing the production of IL-17A and IL-22. T cell-derived exosomes stimulate mast cells to degranulate and release IL-24, which in turn activates keratinocytes. Keratinocyte-derived exosomes containing miR-381-3p promote T cell differentiation into Th1/Th17 cells under psoriatic conditions. These exosomes also increase the release of NETs and production of IL-6, IL-8 and TNF-α in neutrophils by activating the NF-κB and p38 MAPK pathways and promoting the proliferation and M1 polarization of macrophages by delivering miR-4505 and leucine-rich α-2-glycoprotein 1 (LRG1). (Upward, vertical and red arrows denote increasing)
Paper: Roles for Exosomes in the Pathogenesis, Drug Delivery and Therapy of Psoriasis. Yuchao Chen, et al. Pharmaceutics. 2025 Jan;17(1). PMC11768235, F1
Pathway figure: Exosome-mediated communication between immune cells and keratinocytes contributes to the development of psoriasis
